Curated chemical-gene interactions, Comparative Toxicogenomics Database
Organism: Mus musculus

The compound results in decreased activity of protein:
- Ptpn1 (PMID 26214522)

Effects on cell and tissue processes:
- the compound inhibits the reaction [[[MECP2 gene mutant form results in increased expression of PTPN1 protein] which results in decreased phosphorylation of NTRK2 protein] which results in decreased brain-derived neurotrophic factor receptor signaling pathway] (PMID 26214522)

Compound: UA 0713 (MeSH C514931)
